superpathway of S-adenosyl-L-methionine biosynthesis (MetaCyc pathway)

14 reactions in ModelSEED biochemistry, ordered through shared intermediates.

1. ATP + L-Aspartate <=> ADP + 4-Phospho-L-aspartate
  ATP:L-aspartate 4-phosphotransferase, rxn00337; EC 2.7.2.4; dG'0 4.6 +/- 0.0 kcal/mol (openTECR)
2. NADP + Phosphate + L-Aspartate4-semialdehyde <=> NADPH + H+ + 4-Phospho-L-aspartate
  L-Aspartate-4-semialdehyde:NADP+ oxidoreductase (phosphorylating), rxn01643; EC 1.2.1.11; dG'0 -2.1 +/- 1.0 kcal/mol (openTECR)
3. NAD + L-Homoserine <=> NADH + H+ + L-Aspartate4-semialdehyde
  L-Homoserine:NAD+ oxidoreductase, rxn01301; EC 1.1.1.3; dG'0 2.8 +/- 0.0 kcal/mol (openTECR)
4. NADP + L-Homoserine <=> NADPH + H+ + L-Aspartate4-semialdehyde
  L-homoserine:NADP+ oxidoreductase, rxn01302; EC 1.1.1.3; dG'0 3.6 +/- 1.1 kcal/mol (openTECR)
5. Succinyl-CoA + L-Homoserine => CoA + O-Succinyl-L-homoserine
  Succinyl-CoA:L-homoserine O-succinyltransferase, rxn01304; EC 2.3.1.46
6. L-Cysteine + O-Succinyl-L-homoserine => Succinate + H+ + L-Cystathionine
  O-Succinyl-L-homoserine succinate-lyase (adding cysteine), rxn15395; EC 2.5.1.48, 4.2.99.9
7. L-Cystathionine <=> Homocysteine + Dehydroalanine
  unnamed reaction, rxn42332
8. Homocysteine + 5-Methyltetrahydrofolate => L-Methionine + Tetrahydrofolate
  5-Methyltetrahydrofolate:L-homocysteine S-methyltransferase, rxn00693; EC 2.1.1.13
9. H2O + ATP + L-Methionine => Phosphate + PPi + S-Adenosyl-L-methionine
  ATP:L-methionine S-adenosyltransferase, rxn00126; EC 2.5.1.6
10. L-Homoserine + NAD-P-OR-NOP <=> H+ + L-Aspartate4-semialdehyde + NADH-P-OR-NOP
  homoserine dehydrogenase, rxn19904; EC 1.1.1.3
11. NH3 + Pyruvate => H2O + 2-iminopropanoate
  unnamed reaction, rxn44493
12. Dehydroalanine <=> 2-iminopropanoate
  unnamed reaction, rxn41492; dG'0 0.0 +/- 0.0 kcal/mol (eQuilibrator)
13. Homocysteine + 5-Methyltetrahydropteroyltri-L-glutamate => L-Methionine + tetrahydropteroyl tri-L-glutamate
  tetrahydropteroyltriglutamate methyltransferase, rxn19900; EC 2.1.1.14
14. Homocysteine + 5-METHYL-THF-GLU-N <=> L-Methionine + THF-GLU-N
  unnamed reaction, rxn45139; EC 2.1.1.13

Classes: L-methionine Biosynthesis; Proteinogenic Amino Acid Biosynthesis; Amino Acid Biosynthesis

Contained in: aspartate superpathway

Contains: L-homoserine biosynthesis; L-methionine biosynthesis I; S-adenosyl-L-methionine biosynthesis; superpathway of L-homoserine and L-methionine biosynthesis